Automatic matches of the figure's words to Homo sapiens gene names (unchecked): MYC, SIRT1, FOXO1

Caption: RES promotes diabetic wound healing via SIRT1-FOXO1-c-Myc signaling pathway mediated angiogenesis. Schematic illustration of the protective effects of RES on endothelial cells under HG conditions. HG decreases expression of SIRT1 in endothelial cells and induces endothelial dysfunction, which impairs angiogenic function of endothelial cells. Under HG conditions co-treatment with RES improves endothelial cells survival and function, which relies on RES as agonist of SIRT1, stimulates c-Myc expression through promoting FOXO1 degradation.
Paper: Resveratrol Promotes Diabetic Wound Healing via SIRT1-FOXO1-c-Myc Signaling Pathway-Mediated Angiogenesis. Xiaozhong Huang, et al. Front Pharmacol. 2019;10:421. PMC6491521, F10
Pathway figure: RES promotes diabetic wound healing via SIRT1-FOXO1-c-Myc signaling pathway mediated angiogenesis
